Causal activity model. Organism: Mus musculus.

1. peptidase activator activity, enabled by Mims1 [direct assay: PMID 37816711]
   input: Yme1l1 [PMID 37816711]
   occurs in: mitochondrial inner membrane (part of brown adipocyte) [PMID 37816711]
   part of: cristae formation (part of adaptive thermogenesis) [PMID 37816711]
   directly positively regulates (+) step 2 (Yme1l1 metalloendopeptidase activity) [direct assay: PMID 37816711]
2. metalloendopeptidase activity, enabled by Yme1l1 [direct assay: PMID 37816711]
   input: Oma1 [PMID 37816711]
   occurs in: mitochondrial inner membrane [GO_REF:0000033]
   part of: cristae formation [PMID 37816711]
   directly negatively regulates (-) step 3 (Oma1 metalloendopeptidase activity) [direct assay: PMID 37816711]
3. metalloendopeptidase activity, enabled by Oma1 [direct assay: PMID 24550258]
   input: Opa1 [PMID 24550258]
   occurs in: mitochondrial inner membrane [PMID 24550258]
   part of: cristae formation [PMID 37816711]
   directly negatively regulates (-) step 4 (Opa1 GTPase-dependent fusogenic activity) [direct assay: PMID 24550258]
4. GTPase-dependent fusogenic activity, enabled by Opa1 [direct assay: PMID 28636943]
   occurs in: mitochondrial intermembrane space [PMID 22433842]
   part of: cristae formation [PMID 28636943, PMID 38225406]

Gene products: Mims1, Oma1, Opa1, Yme1l1

Model: MIMS1 activates YME1L1 to restrain OMA1 cleavage of OPA1 during cold-induced cristae remodelling in BAT (Mouse)